Organism: Synechococcus sp. (strain WH7803)

Sub-pathway: L-valine from pyruvate
Step 2 of 4: Ketol-acid reductoisomerase (NADP(+)), gene ilvC (SynWH7803_1765), UniProt A5GMM6, EC 1.1.1.86
  (2R)-2,3-dihydroxy-3-methylbutanoate + NADP(+) = (2S)-2-acetolactate + NADPH + H(+) [RHEA:22068]
  (2R,3R)-2,3-dihydroxy-3-methylpentanoate + NADP(+) = (S)-2-ethyl-2-hydroxy-3-oxobutanoate + NADPH + H(+) [RHEA:13493]
  Cofactors: Mg(2+)
  Evidence for the pathway: by sequence model

Pathway: L-valine biosynthesis (amino-acid biosynthesis) in Synechococcus sp. (strain WH7803).
